PRPF19 (Homo sapiens): relations recorded in Comparative Toxicogenomics Database
Gene-to-gene relations here were derived automatically, often by joining two papers through a shared chemical. They need not mean that one gene acts on the other.

PRPF19 has its expression controlled by FGF2 [PMID 37664457].
PRPF19 has its state changed by AQP7 [PMID 11972053, 32406909]; AQP9 [PMID 11972053, 19341753, 32406909]; AS3MT [PMID 28537708, 32406909]; CTSL [PMID 23968587, 32406909]; CXCL8 [PMID 25435355, 28238931]; GSTO1 [PMID 16930657, 32406909]; HSPA1A [PMID 25435355, 31730894]; OGA; PNP [PMID 12928150, 19248796, 32406909]; SLCO1B1 [PMID 16479312, 32406909].
PRPF19 is affected by 2,4-dibromophenyl 2,4,6-tribromophenyl ether [PMID 31675489]; 2-palmitoylglycerol [PMID 37199045]; 4,4'-sulfonyldiphenol [PMID 34186270]; CGP 52608 [PMID 28238834]; Cuprizon [PMID 34122009]; Resveratrol [PMID 23557933]; Yessotoxin [PMID 30679557]; aflatoxin B1 [PMID 22100608]; arsenite(3-) [PMID 32406909]; atrazine [PMID 22378314]; benzo[a]pyrene [PMID 25435355, 27901495]; bisphenol A [PMID 15223131, 25181051, 34186270]; cadmium dichloride [PMID 26472689]; cannabidiol [PMID 34122009]; cobalt dichloride [PMID 19320972]; decabromodiphenyl ether [PMID 31675489]; dicrotophos [PMID 28302478]; doxorubicin [PMID 19277126, 29803840]; enzyme inhibitor [PMID 23301498]; haloperidol [PMID 34122009]; ivermectin [PMID 32959892]; lead(0) [PMID 19921347]; ribonucleotide; sodium arsenite [PMID 34032870]; valproic acid [PMID 23179753].
PRPF19 is in a complex with G3BP1; RORA.